JAK3 (Janus kinase 3)
Homo sapiens, PhosphoSitePlus regulatory sites

Protein type: EC 2.7.10.2; KINASE; Kinase, protein; Protein kinase, TK; Protein kinase, tyrosine (non-receptor)
UniProt: P52333

Modified sites with a known effect (8):
- Y105 phosphorylation: LLYRIRFyFPNWFGL | function: phosphorylation | note: induces phosphorylation of STAT5B | PMID 37569303
- Y785 phosphorylation: NSLISSDyELLSDPT | function: molecular association, regulation | protein binding: SH2-B-beta (induced); LNK (induced) | PMID 15121872; 38417019
- Y841 phosphorylation: GSVELCRyDPLGDNT | function: molecular association, regulation; protein conformation; phosphorylation; enzymatic activity, induced | protein binding: JAK3 (induced) | other binding: Other (disrupted) | PMID 37109511; 37569303
- Y904 phosphorylation: SLRLVMEyLPSGCLR | domain PK_Tyr_Ser-Thr | function: phosphorylation; enzymatic activity, induced | note: required for STAT5A Y694 phosphorylation and its further transcriptional activation | PMID 18250158
- Y929 phosphorylation: DASRLLLySSQICKG | domain PK_Tyr_Ser-Thr | function: phosphorylation | note: induces tyrosine phosphorylation of itself at other sites and of STAT5B | PMID 37569303
- Y939 phosphorylation: QICKGMEyLGSRRCV | domain PK_Tyr_Ser-Thr | function: molecular association, regulation; phosphorylation; enzymatic activity, induced | protein binding: STAT5A (induced) | note: possible docking site for kinase substrates; required for STAT5A Y694 phosphorylation and its further transcriptional activation | PMID 18250158
- Y980 phosphorylation: LLPLDKDyYVVREPG | domain PK_Tyr_Ser-Thr | function: enzymatic activity, induced | PMID 9391116
- Y981 phosphorylation: LPLDKDYyVVREPGQ | domain PK_Tyr_Ser-Thr | function: enzymatic activity, inhibited | PMID 9391116
